Complex: Tripeptidyl peptidase
Organism: Mus musculus
Source: CORUM
Purification: ion exchange chromatography;  molecular sieving
Reference: PMID 9974389
TPPII is a homomeric high molecular-weight protease with an estimated mass between 5 and 9 MD. The particle is larger than the 26S proteasome and has a rod-shaped, dynamic supramolecular structure. TPPII exhibits enhanced activity in proteasome inhibitor-adapted cells and degrades polypeptides by exo- as well as predominantly trypsin-like endoproteolytic cleavage.
Synonyms: TPPII
Functions: cellular protein catabolic process; cytoplasm

Subunits (1):
- Tpp2 (tripeptidyl peptidase II): Tripeptidyl-peptidase 2
